Organism: Bifidobacterium adolescentis ATCC 15703
Source: RegPrecise 3
Regulator type: Transcription factor
Size: 2 genes in 1 operons
Method: comparative genomics reconstruction; positions are relative to the first gene's start codon

Regulated operons:
Operon glgX-glgX
  Site: TTTTGCAAATCTCTTTTCATAAA at -219 (score 6.2)
  glgX (BAD_0312): Glycogen debranching enzyme (EC 3.2.1.-)
  glgX (BAD_0311): Glycogen debranching enzyme (EC 3.2.1.-)

Regulon: BLA_0357 regulon
Biological process: Galactooligosaccharide utilization
Regulator family: ROK
Regulator locus tag: BAD_0315
Regulog: BLA_0357 - Bifidobacteriaceae
